A mathematical model

327. rx00370 (degradation): iP => Ade
   modifier: CKX[AT1G75450,AT2G19500,AT2G41510,AT3G63440,AT4G29740,AT5G21482,AT5G56970]
   note:Cytokinin oxidases/dehydrogenases (CKX) catalyze the irreversible degradation of the cytokinins isopentenyladenine, zeatin, and their ribosides in a single enzymatic step by oxidative side chain cleavage.
328. rx00662 (non-covalent binding): VPg [cytoplasm] (s_VPg_cyt_pa) + TUBA2[AT1G50010] => TUA2|VPg
   note:To gain insights about the interaction between potyviral NIa and the host cell during infection, we constructed Tobacco etch virus (TEV, genus Potyvirus) infectious clones in which the VPg or the NIaPro domains of NIa were tagged with the affinity polypeptide Twin-Strep-tag and identified the host proteins targeted by the viral proteins by affinity purification followed by mass spectrometry analysis (AP-MS). note:fix-form:complex-substrate-active
329. rx00574: (nothing) => HSF[AT2G26150] [cytoplasm] (s_HSF_cyt_pa)
   modifier: Heat
   note:the temperature regulation of HSFA2 translation was dependent on the structure of a hairpin in the 3′UTR
330. rx00088 (biochemical reaction): EDS1|PAD4 => EDS1|PAD4
   modifier: NPR1[AT1G64280] [nucleus] (s_NPR1_nuc_pa)
331. rx00089 (biochemical reaction): EDS1|PAD4 => EDS1|PAD4
   modifier: MPK4[AT4G01370] [cytoplasm] (s_MPK4_cyt_pa)
332. rx00575: (nothing) => HSP[AT1G07400,AT1G09080,AT1G16030,AT1G53540,AT1G54050,AT1G56410,AT1G59860,AT2G19310,AT2G29500,AT3G09440,AT3G12580,AT3G46230,AT4G10250,AT4G24280,AT4G37910,AT5G02490,AT5G02500,AT5G09590,AT5G12020,AT5G12030,AT5G28540,AT5G37670,AT5G42020,AT5G49910,AT5G59720,PGSC0003DMG400027750,SOTUB04G010180.1.1,SOTUB09G009340.1.1]
   modifier: HSF[AT2G26150] [cytoplasm] (s_HSF_cyt_pa)
   note:the temperature regulation of HSFA2 translation was dependent on the structure of a hairpin in the 3′UTR
333. rx00151: (nothing) => ORA59[AT1G06160] [nucleus] (s_ORA59_nuc_pa)
   modifiers: GRX480[AT1G28480] [nucleus] (s_GRX480_nuc_pa), ERF1[AT3G23240,AT4G17500,SOTUB12G018730.1.1] [nucleus], TGA2,5,6[AT3G12250,AT5G06950,AT5G06960] [nucleus]
334. rx00210 (biochemical reaction): PR1[AT2G14580,AT2G14610,SOTUB09G006090.1.1,SOTUB09G006100.1.1,SOTUB09G006110.1.1] [cytoplasm] (s_PR1_cyt_pa) => PR1[AT2G14580,AT2G14610,SOTUB09G006090.1.1,SOTUB09G006100.1.1,SOTUB09G006110.1.1] [cytoplasm] (s_PR1_cyt_p)
   modifier: EIN2[AT5G03280] [cytoplasm]
335. rx00311 (biochemical reaction): CAT[AT1G20620,AT1G20630,AT4G35090,SOTUB12G027890.1.1] [peroxisome] (s_CAT_per_pa) => CAT[AT1G20620,AT1G20630,AT4G35090,SOTUB12G027890.1.1] [peroxisome] (s_CAT_per_p)
   modifier: SA [cytoplasm]
336. rx00539 (biochemical reaction): CA-CoA => BD
   modifier: CHY1[AT5G65940]
   note:Chy1 exhibits cinnamoyl-CoA hydrolase activity
337. rx00520 (non-covalent binding): REM12[AT2G24680] + VPg [cytoplasm] (s_VPg_cyt_pa) => REM12|VPg
   note:Then the interaction of REM1.2 with VPg was further confirmed by Y2H (Fig. 6b), Co-IP (Fig. 6c) and BiFC assays (Fig. 6d) note:fix-form:complex-substrate-active
338. rx00407: (nothing) => CO[AT5G15840,SOTUB02G033400.1.1]
   modifier: CDF1[PGSC0003DMG400018408,SOLTU.DM.05G005140.1] [nucleus]
   note:StCDF1 suppresses the transcription of CONSTANS
339. rx00408: (nothing) => SP6A[PGSC0003DMG400023365,SOLTU.DM.05G026370.1]
   modifier: SES[unknown] [nucleus]
   note:expression of SP6A is repressed by a small RNA
340. rx00521 (non-covalent binding): EIF4E1[AT4G18040] + VPg [cytoplasm] (s_VPg_cyt_pa) => EIF4E|VPg
   note:we resolved the structure of VPg, revealing a previously unknown 3-dimensional (3D) fold, and characterized the VPg–eIF4E complex using NMR and biophysical techniques note:fix-form:complex-substrate-active
341. rx00410: (nothing) => YUC[AT1G04180,AT4G13260,AT4G28720]
   modifier: MYC2[AT1G32640] [nucleus] (s_MYC2_nuc_pa)
   note:Overall, our analyses identified MYC2 as a positive regulator of the auxin biosynthesis-related genes YUC8 and YUC9, most probably through its interaction with the promoter G-box “tandem” 1-9-1 and/or the G-box #3. We provided multiple lines of evidence, including effector-reporter assays in N. benthamiana and A. thaliana leaf protoplasts, to demonstrate that all three MYC transcription factors bind to the YUC8 and YUC9 promoters in vivo, when the 1-9-1 G-box-tandem or the 3 G-box variants are present (Figure 4 and Figure 5 and Figure A2). Intriguingly, our experiments employing leaf protoplasts further validated that MYC2 acts as a direct regulator of YUC9 (Figure 5B).
342. rx00411: (nothing) => BT4[AT5G67480]
   modifier: ERF11[AT1G28370] [nucleus]
   note:ERF11 binds specifically to the GCC box of the BT4 promoter to activate its transcription
343. rx00522 (non-covalent binding): EIF4E1[AT4G18040] + HC-Pro => EIF4E|HC-Pro
   note:Here we show that HCpro of Potato virus A (PVA) interacts with both eIF4E and eIF(iso)4E note:fix-form:complex-substrate-active
344. rx00523 (transport): EDS1[AT3G48090] [cytoplasm] (s_EDS1_cyt_pa) => EDS1[AT3G48090] [nucleus]
   note:[...] EDS1 is capable of nuclear transport receptor (CRM1/XPO1)-mediated shuttling between the cytoplasm and nucleus through the nuclear pores. It is therefore likely that cytoplasmic and nuclear EDS1 pools communicate through the nuclear pores to coordinate resistance and cell death programs.
345. rx00456 (transport): EIJP1[AT2G24860] [chloroplast] => EIJP1[AT2G24860] [cytoplasm]
   note:Upon pathogen infection, EIJ1 relocalized from the chloroplast to the cytoplasm, where it interacted with EDS1, thereby restricting pathogen-triggered trafficking of EDS1 to the nucleus and compromising resistance at an early infection stage. [...] When plants are invaded by pathogens, EIJ1 is rapidly released from the chloroplast into the cytoplasm where it interacts with EDS1.
346. rx00524: EDS1[AT3G48090] [cytoplasm] (s_EDS1_cyt_pa) => EDS1[AT3G48090] [cytoplasm] (s_EDS1_cyt_p)
   modifier: EIJP1[AT2G24860] [cytoplasm]
   note:Upon pathogen infection, EIJ1 relocalized from the chloroplast to the cytoplasm, where it interacted with EDS1, thereby restricting pathogen-triggered trafficking of EDS1 to the nucleus and compromising resistance at an early infection stage. [...] The interaction between EIJ1 and EDS1 represses the nuclear trafficking of EDS1.
347. rx00525: EIN2[AT5G03280] [endoplasmic reticulum] (s_EIN2_er_pa) => EIN2[AT5G03280] [endoplasmic reticulum] (s_EIN2_er_p)
   modifier: TOR[AT1G50030]
   note:These results indicate that EIN2 is a direct substrate of TOR kinase. TOR-mediated phosphorylation of EIN2 prevents its nuclear localization.
348. rx00526: (nothing) => ICS[AT1G18870,AT1G74710]
   modifier: NPR1|TGA2,5,6 [nucleus] (s_NPR1TGA256_nuc_ca)
   note:Upon infection, EDS1–PAD4 complexes activate defense pathways represented by the enzymes ICS1, FMO1 and ALD1, mediating (primarily) SA-dependent, SA-independent and systemic defense responses (SAR), respectively.
349. rx00527 (transport): AHP[AT1G03430,AT1G80100,AT3G16360,AT3G21510,AT3G29350,AT5G39340] [cytoplasm] (s_AHP_cyt_pa) => AHP[AT1G03430,AT1G80100,AT3G16360,AT3G21510,AT3G29350,AT5G39340] [nucleus]
   note:Our results indicate that overall AHP subcellular localization is consistently nucleo-cytoplasmic and is not regulated by cytokinin. Interestingly, our data suggest the localization of the AHP proteins appears to be regulated by an unknown active transport mechanism.
350. rx00419 (biochemical reaction): SA [cytoplasm] => SA-Asp
   modifier: GH3[AT2G47750,AT4G27260]
   note:GH3.5 catalyzes SA-Asp formation in vitro
351. rx00420 (non-covalent binding): RAPTOR2[AT3G08850,AT5G01770] [cytoplasm] (s_RAPTOR2_cyt_p) + TOR[AT1G50030] + LST8[AT2G22040,AT3G18140] => TORC1
   note:knowledge from previous experiments (that is how the raptor was named)
352. rx00528: (nothing) => flg22
   modifier: trichous-bacteria
   note:flg22 derived from the bacterial flagellin
353. rx00421: RAPTOR2[AT3G08850,AT5G01770] [cytoplasm] (s_RAPTOR2_cyt_pa) => RAPTOR2[AT3G08850,AT5G01770] [cytoplasm] (s_RAPTOR2_cyt_p)
   modifier: SNRK2[AT1G10940,AT1G78290,AT4G33950,SOTUB02G032470.1.1] [cytoplasm] (s_SNRK2_cyt_pa)
   note:Stress- and ABA-activated SnRK2s phosphorylate Raptor and inhibit TOR activity
354. rx00422 (degradation): NPR1[AT1G64280] [nucleus] (s_NPR1_nuc_pa) => (nothing)
   modifiers: NPR3[AT5G45110], SA [cytoplasm]
   note:SA-binding releases the transactivation domain [...] NPR3 and NPR4 interact with NPR1 and are required for NPR1 degradation [..]
355. rx00423 (degradation): NPR1[AT1G64280] [nucleus] (s_NPR1_nuc_pa) => (nothing)
   modifiers: NPR4[AT4G19660], SA [cytoplasm]
   note:SA-binding releases the transactivation domain [...] NPR3 and NPR4 interact with NPR1 and are required for NPR1 degradation [..]
356. rx00424: MKK1[AT4G26070] [cytoplasm] (s_MKK1_cyt_p) => MKK1[AT4G26070] [cytoplasm] (s_MKK1_cyt_pa)
   modifier: MKD1[AT5G11850]
   note:Furthermore, Ser46 on MKK1 and Thr83, Thr215, and Ser256 on MKK5 were phosphorylated by MKD1
357. rx00425 (biochemical reaction): Trp => IAM
   modifier: iaaM[unknown]
   note:Trp can also be oxidized to indole-3-acetamide (IAM) by the bacterial auxin biosynthesis enzyme iaaM Trp-2-monooxygenase.
358. rx00427: RBOH[AT1G09090,AT1G19230,AT1G64060,AT3G45810,AT4G11230,AT4G25090,AT5G07390,AT5G47910,AT5G51060,AT5G60010,SOTUB06G025550.1.1,SOTUB06G025580.1.1,SOTUB08G028720.1.1] [apoplast] (s_RBOH_ap_p) => RBOH[AT1G09090,AT1G19230,AT1G64060,AT3G45810,AT4G11230,AT4G25090,AT5G07390,AT5G47910,AT5G51060,AT5G60010,SOTUB06G025550.1.1,SOTUB06G025580.1.1,SOTUB08G028720.1.1] [apoplast] (s_RBOH_ap_pa)
   modifier: BIK1[AT2G39660] [cytoplasm] (s_BIK1_cyt_pa)
   note:Summary of In Vivo Phosphorylation at BIK1-Mediated Phosphorylation Sites of FLAG-RBOHD by LC-MS/MS Analysis
359. rx00428: (nothing) => ICS[AT1G18870,AT1G74710]
   modifier: SARD1[AT1G73805] [nucleus]
   note:Here we report that both SAR Deficient 1 (SARD1) and CBP60g are key regulators for ICS1 induction and SA synthesis. Both proteins are recruited to the promoter of ICS1 in response to pathogen infections, suggesting that they control SA synthesis by regulating ICS1 at the transcriptional level.
360. rx00429 (biochemical reaction): S-alkyl-thiohydroximate => Thiohydroximate
   modifier: SUR1[AT2G20610]
   note:SUPERROOT1 (SUR1) is a C-S lyase that converts S-alkyl-thiohydroximate to thiohydroximate.
361. rx00430 (transport): EIN2[AT5G03280] [endoplasmic reticulum] (s_EIN2_er_pa) => EIN2[AT5G03280] [nucleus]
   note:These results indicate that EIN2 is a direct substrate of TOR kinase. TOR-mediated phosphorylation of EIN2 prevents its nuclear localization.
362. rx00602 (transport): Ca2+ [extracellular] => Ca2+ [cytoplasm]
   modifier: OSCA1.3[AT1G11960] [cytoplasm] (s_OSCA13_cyt_pa)
363. rx00603 (transport): Ca2+ [extracellular] => Ca2+ [cytoplasm]
   modifier: OSCA1[AT4G04340] [cytoplasm] (s_OSCA1_cyt_pa)
364. rx00431 (biochemical reaction): MVA => 5-phosphomevalonate
   modifier: MVK[AT5G27450] [cytoplasm] (s_MVK_cyt_pa)
   note:Recombinant MVK, mutated versions of MVK, and control proteins were reacted with MVA and ATP, then their enzymatic activity was analyzed using ultra-performance liquid chromatography (UPLC).
365. rx00432: MYC2[AT1G32640] [nucleus] (s_MYC2_nuc_pa) => MYC2[AT1G32640] [nucleus] (s_MYC2_nuc_p)
   modifier: NPR1[AT1G64280] [cytoplasm] (s_NPR1_cyt_pa)
   note:NPR1 suppresses JA-responsive genes by forming a repressor complex with MYC activators at G-box motifs, which prevents MYC2-mediated recruitment of Mediator [and shown to negate the transcriptional activator activity of MYC2].
366. rx00433: (nothing) => ICS[AT1G18870,AT1G74710]
   modifier: TCP8[AT1G58100]
   note:The binding of TCP8 to this site was confirmed by in vitro and in vivo assays. Expression patterns of TCP8 and its corresponding gene TCP9 largely overlapped with ICS1 under pathogen attack. A significant reduction in the expression of ICS1 during immune responses was observed in the tcp8 tcp9 double mutant.
367. rx00434 (biochemical reaction): IAA-Ala => IAA [cytoplasm]
   modifier: IAR[AT1G51760,AT1G68100]
   note:Several enzymes hydrolyse IAA–amino acid conjugates to free IAA: IAA–LEUCINE RESISTANT1 (ILR1; Bartel and Fink, 1995), ILR1 homologues, ILR1-LIKE1 (ILL1), ILL2 (Bartel and Fink, 1995; LeClere et al., 2002), IAA–ALANINE RESISTANT3 (IAR3), ILL3, and ILL5 (Davies et al., 1999).
368. rx00413 (biochemical reaction): Trp => IPA
   modifier: TAA1[AT1G70560]
   note:The first step is the removal of the amino group by the TAA family of aminotransferases to produce IPA.
369. rx00529 (non-covalent binding): BRI1[AT4G39400] + BAK1[AT4G33430] => BAK1|BRI1
   modifier: Brassinolide
   note:Direct binding of brassinolide (BL) [...] to the extracellular domain of BRI1 [...] enhances kinase activity and the affinity of BRI1 for BAK1, its proposed coreceptor note:fix-form:complex-substrate-active
370. rx00414 (biochemical reaction): IPA => IAA [cytoplasm]
   modifier: YUC[AT1G04180,AT4G13260,AT4G28720]
   note:The second step is the oxidative decarboxylation of IPA catalyzed by the YUC family of flavin-containing monooxygenases to generate IAA, CO2 and water.
371. rx00415 (biochemical reaction): Trp => IAOx
   modifier: CYP79B2[AT4G39950]
   note:Trp is oxidized into indole-3-acetaloxime (IAOx) by the Cytochrome P450 CYP79B2/B3
372. rx00416 (biochemical reaction): IAOx => IAOx N-oxide
   modifier: CYP83B1[AT4G31500]
   note:IAOx is a substrate for another P450, CYP83B1, which is also called SUPERROOT2 (SUR2).
373. rx00417 (biochemical reaction): IAN => IAA [cytoplasm]
   modifier: NIT1[AT3G44310]
   note:Auxin biosynthesis from IAN might involve nitrilases (NIT 1-4)but that process is not well understood yet.
374. rx00418 (biochemical reaction): IAM => IAA [cytoplasm]
   modifier: AMI1[AT1G08980]
   note:several other compounds including Indole-3-acetonitrile and Indole-3-acetamide have also been proposed as intermediates in auxin biosynthesis
375. rx00435: MVK[AT5G27450] [cytoplasm] (s_MVK_cyt_p) => MVK[AT5G27450] [cytoplasm] (s_MVK_cyt_pa)
   modifier: LECRK19[AT5G60300] [cytoplasm] (s_LECRK19_cyt_pa)
   note:Recombinant MVK protein was incubated with the purified P2K1-KD and P2K1-1-KD and assayed for phosphorylation by radiolabeling with γ-[32 P]-ATP.
376. rx00436: (nothing) => ERF1[AT3G23240,AT4G17500,SOTUB12G018730.1.1] [cytoplasm]
   modifier: ORA59[AT1G06160] [nucleus] (s_ORA59_nuc_pa)
   note:Gene expression, VIGS, and ChIP analysis led to the identification of direct target genes of ORA59, ERF1, ROF2/FKBP65, UTR1, BGLU30/DIN2 as ACC-responsive genes, and CYP81F4, DR4, and ERF016 as MeJA-responsive genes. note:fix-form:protein-product-active
377. rx00437 (non-covalent binding): SARD1[AT1G73805] [nucleus] + TCP8[AT1G58100] => SARD1|TCP8
   note:We also detected strong interactions between TCP8 and SAR deficient 1 (SARD1), WRKY family transcription factor 28 (WRKY28), NAC (NAM/ATAF1,ATAF2/CUC2) family transcription factor 019 (NAC019)
378. rx00438 (non-covalent binding): TCP8[AT1G58100] + WRKY28[AT4G18170] [nucleus] (s_WRKY28_nuc_p) => TCP8|WRKY28
   note:We also detected strong interactions between TCP8 and SAR deficient 1 (SARD1), WRKY family transcription factor 28 (WRKY28), NAC (NAM/ATAF1,ATAF2/CUC2) family transcription factor 019 (NAC019)
379. rx00439 (non-covalent binding): TCP8[AT1G58100] + NAC019[AT1G52890] [nucleus] => NAC019|TCP8
   note:We also detected strong interactions between TCP8 and SAR deficient 1 (SARD1), WRKY family transcription factor 28 (WRKY28), NAC (NAM/ATAF1,ATAF2/CUC2) family transcription factor 019 (NAC019)
380. rx00441: (nothing) => FKBP65[AT5G48570]
   modifier: ORA59[AT1G06160] [nucleus] (s_ORA59_nuc_pa)
   note:Gene expression, VIGS, and ChIP analysis led to the identification of direct target genes of ORA59, ERF1, ROF2/FKBP65, UTR1, BGLU30/DIN2 as ACC-responsive genes, and CYP81F4, DR4, and ERF016 as MeJA-responsive genes.
381. rx00442 (biochemical reaction): IAA-Leu => IAA [cytoplasm]
   modifier: ILR1[AT3G02875]
   note:hemical details of IAA homeostasis.Several enzymes hydrolyse IAA–amino acid conjugates to free IAA: IAA–LEUCINE RESISTANT1 (ILR1; Bartel and Fink, 1995), ILR1 homologues, ILR1-LIKE1 (ILL1), ILL2 (Bartel and Fink, 1995; LeClere et al., 2002), IAA–ALANINE RESISTANT3 (IAR3), ILL3, and ILL5 (Davies et al., 1999).
382. rx00443: (nothing) => UTR1[AT2G02810]
   modifier: ORA59[AT1G06160] [nucleus] (s_ORA59_nuc_pa)
   note:Gene expression, VIGS, and ChIP analysis led to the identification of direct target genes of ORA59, ERF1, ROF2/FKBP65, UTR1, BGLU30/DIN2 as ACC-responsive genes, and CYP81F4, DR4, and ERF016 as MeJA-responsive genes.
383. rx00445: BIK1[AT2G39660] [cytoplasm] (s_BIK1_cyt_p) => BIK1[AT2G39660] [cytoplasm] (s_BIK1_cyt_pa)
   modifier: SIK1[AT1G69220]
   note: Therefore, we then investigated whether SIK1 associates with BIK1. To test this hypothesis, we expressed BIK1-FLAG and HA-SIK1 in Arabidopsis and performed
384. rx00447: (nothing) => RDR1,6[AT1G14790,AT3G49500]
   modifier: CAMTA3[AT2G22300,SOTUB04G020530.1.1] [cytoplasm] (s_CAMTA3_cyt_pa)
   note:CAMTA3 binds to RDR6 promoter and activates RDR6 transcription
385. rx00448 (biochemical reaction): MeIAA => IAA [cytoplasm]
   modifier: IAMT1[AT5G55250]
   note:Conversion to MeIAA, likely by IAA CARBOXYMETHYLTRANSFERASE1 (IAMT1) in Arabidopsis (Zubieta et al., 2003; Qin et al., 2005), results in a non-polar modified auxin that is proba-bly capable of transporter-independent movement (Li et al., 2008; Yang et al., 2008).
386. rx00449: RBOH[AT1G09090,AT1G19230,AT1G64060,AT3G45810,AT4G11230,AT4G25090,AT5G07390,AT5G47910,AT5G51060,AT5G60010,SOTUB06G025550.1.1,SOTUB06G025580.1.1,SOTUB08G028720.1.1] [apoplast] (s_RBOH_ap_p) => RBOH[AT1G09090,AT1G19230,AT1G64060,AT3G45810,AT4G11230,AT4G25090,AT5G07390,AT5G47910,AT5G51060,AT5G60010,SOTUB06G025550.1.1,SOTUB06G025580.1.1,SOTUB08G028720.1.1] [apoplast] (s_RBOH_ap_pa)
   modifier: LECRK19[AT5G60300] [cytoplasm] (s_LECRK19_cyt_pa)
   note:RBOHD, where the synthetic peptide GILRGANS(p)DT(p)NSDTESI was phosphorylated by DORN1-KD in the KiC assay; we verified the DORN1–RBOHD interaction by Co-IP assays in wild-type protoplasts, where a HA-tagged DORN1 was co-expressed with a Myc-tagged RBOHD either with or without the addition of ATP; we incubated N-terminal, recombinant RBOHD protein with the purified DORN1 kinase domain and assayed for phosphorylation by radiolabeling with 32P-ATP.
387. rx00450: (nothing) => BGLU30[AT3G60140]
   modifier: ORA59[AT1G06160] [nucleus] (s_ORA59_nuc_pa)
   note:Gene expression, VIGS, and ChIP analysis led to the identification of direct target genes of ORA59, ERF1, ROF2/FKBP65, UTR1, BGLU30/DIN2 as ACC-responsive genes, and CYP81F4, DR4, and ERF016 as MeJA-responsive genes.
388. rx00451: RBOH[AT1G09090,AT1G19230,AT1G64060,AT3G45810,AT4G11230,AT4G25090,AT5G07390,AT5G47910,AT5G51060,AT5G60010,SOTUB06G025550.1.1,SOTUB06G025580.1.1,SOTUB08G028720.1.1] [apoplast] (s_RBOH_ap_p) => RBOH[AT1G09090,AT1G19230,AT1G64060,AT3G45810,AT4G11230,AT4G25090,AT5G07390,AT5G47910,AT5G51060,AT5G60010,SOTUB06G025550.1.1,SOTUB06G025580.1.1,SOTUB08G028720.1.1] [apoplast] (s_RBOH_ap_pa)
   modifier: SIK1[AT1G69220]
   note:To investigate whether SIK1 directly regulates RBOHD, we first expressed SIK1 and RBOHD in Arabidopsis and performed coIP to test their interaction. A specific signal for HA-SIK1 was clearly observed in the FLAG-RBOHD immunoprecipitate
389. rx00453: (nothing) => DR4[AT1G73330]
   modifier: ORA59[AT1G06160] [nucleus] (s_ORA59_nuc_pa)
   note:Gene expression, VIGS, and ChIP analysis led to the identification of direct target genes of ORA59, ERF1, ROF2/FKBP65, UTR1, BGLU30/DIN2 as ACC-responsive genes, and CYP81F4, DR4, and ERF016 as MeJA-responsive genes.
390. rx00454: (nothing) => ERF016[AT5G21960]
   modifier: ORA59[AT1G06160] [nucleus] (s_ORA59_nuc_pa)
   note:Gene expression, VIGS, and ChIP analysis led to the identification of direct target genes of ORA59, ERF1, ROF2/FKBP65, UTR1, BGLU30/DIN2 as ACC-responsive genes, and CYP81F4, DR4, and ERF016 as MeJA-responsive genes.
391. rx00455: LECRK19[AT5G60300] [cytoplasm] (s_LECRK19_cyt_p) => LECRK19[AT5G60300] [cytoplasm] (s_LECRK19_cyt_pa)
   modifier: eATP
   note:The extracellular domain of DORN1 was incubated with the indicated concentrations of radiolabeled ATP for 30 min; Samples containing 25 nM radio- labeled ATP in the presence of 10 nM to 10 mM of the unlabeled nucleotides were assayed for specific binding of labeled ATP;in planta ATP-binding assay using Arabidopsis protoplasts
392. rx00457 (biochemical reaction): IAA [chloroplast] => IAA-Glu
   modifier: UGT84B1[AT2G23260]
   note:Only a fraction of IAA conjugates such as IAA–Ala, IAA–Leu, IAA–Phe, and others are hydrolysed back to free IAA via auxin amino acid conjugate hydrolases, whereas amino acid conjugates with IAA–Asp and IAA–Glu are thought to be precursors for a degradation pathway.
393. rx00458 (biochemical reaction): IAA [cytoplasm] => IAA-Asp
   modifier: GH3[AT2G47750,AT4G27260]
   note:The AtGH3-9 gene is involved in the regulation of the primary root growth of Arabidopsis, the overexpressed strains of GH3-8 showed decreased IAA level and increased IAA-Asp level, abnormal development morphology and growth retardation.
394. rx00460 (biochemical reaction): Phe [cytoplasm] + L-Dopa => PAA + DOPAL
   modifier: ELI5[AT2G20340]
   KEGG k01593
   note:-
395. rx00544: NPR1|TGA2,5,6 [nucleus] (s_NPR1TGA256_nuc_c) => NPR1|TGA2,5,6 [nucleus] (s_NPR1TGA256_nuc_ca)
   modifier: EDS1|PAD4|SAG
   note:EDS1, PAD4, and SAG101 promote salicylic acid (SA) accumulation | EDS1, PAD4, and SAG101 are present in a single complex in planta
396. rx00462: TIR1[AT3G62980] [nucleus] (s_TIR1_nuc_p) => TIR1[AT3G62980] [nucleus] (s_TIR1_nuc_pa)
   modifier: IAA [cytoplasm]
   KEGG k14485
   note:-
397. rx00576: (nothing) => HSFA6b[AT3G22830]
   modifier: AREB/ABF[AT1G45249,AT1G49720,AT3G19290,AT4G34000] [cytoplasm] (s_AREBABF_cyt_pa)
   note:HSFA6b, a Positive Regulator, Is Involved in ABA-Mediated Drought, Salt, and Thermotolerance. HSFA6b, a pivotal positive regulator, is required for ABA-mediated HSR. ABA Treatment and AREB1/ABF2 Coexpression Enhanced HSFA6b Promoter Activity.
398. rx00463 (degradation): AUX/IAA[AT1G04100,AT1G04240,AT1G04250,AT1G04550,AT1G15050,AT1G15580,AT1G51950,AT1G52830,AT1G80390,AT2G01200,AT2G22670,AT2G33310,AT2G46990,AT3G04730,AT3G15540,AT3G16500,AT3G17600,AT3G23030,AT3G23050,AT3G62100,AT4G14550,AT4G14560,AT4G28640,AT4G29080,AT4G32280,AT5G25890,AT5G43700,AT5G57420,AT5G65670] => (nothing)
   modifier: TIR1[AT3G62980] [nucleus] (s_TIR1_nuc_pa)
   KEGG k14484
   note:-
399. rx00465: (nothing) => GH3.7[AT1G23160]
   modifier: ARF[AT1G19850,AT2G33860,AT5G60450,AT5G62000] [nucleus] (s_ARF_nuc_pa)
   KEGG k14486
   note:-
400. rx00577: (nothing) => HSP18.1-CI[AT5G59720]
   modifier: HSFA6b[AT3G22830]
   note:Intriguingly,OE5-6showed selective up-regulation of HSP18.1-CI and HSP26.5-MII expression, in addition to APX2 (Supplemental Figs. S8, B and C, and S9). The results confirmed that ABA-mediated HSFA6b expression is required for proper stress-related gene expression under both salt and ABA treatments.
401. rx00466: (nothing) => SAUR41[AT1G16510]
   modifier: ARF[AT1G19850,AT2G33860,AT5G60450,AT5G62000] [nucleus] (s_ARF_nuc_pa)
   KEGG k14486
   note:-
402. rx00474: PYL[AT1G01360,AT2G40330] [cytoplasm] (s_PYL_cyt_p) => PYL[AT1G01360,AT2G40330] [cytoplasm] (s_PYL_cyt_pa)
   modifier: ABA [cytoplasm]
   KEGG k14496
   note:-
403. rx00475: PP2C[AT3G11410,SOLTU.DM.03G012480.1,SOLTU.DM.06G031720.1,SOTUB03G021270.1.1,SOTUB06G032210.1.1] [cytoplasm] (s_PP2C_cyt_pa) => PP2C[AT3G11410,SOLTU.DM.03G012480.1,SOLTU.DM.06G031720.1,SOTUB03G021270.1.1,SOTUB06G032210.1.1] [cytoplasm] (s_PP2C_cyt_p)
   modifier: PYL[AT1G01360,AT2G40330] [cytoplasm] (s_PYL_cyt_pa)
   KEGG k14497
   note:-
404. rx00476: SNRK2[AT1G10940,AT1G78290,AT4G33950,SOTUB02G032470.1.1] [cytoplasm] (s_SNRK2_cyt_pa) => SNRK2[AT1G10940,AT1G78290,AT4G33950,SOTUB02G032470.1.1] [cytoplasm] (s_SNRK2_cyt_p)
   modifier: PP2C[AT3G11410,SOLTU.DM.03G012480.1,SOLTU.DM.06G031720.1,SOTUB03G021270.1.1,SOTUB06G032210.1.1] [cytoplasm] (s_PP2C_cyt_pa)
   KEGG k14498
   note:-
405. rx00477: GBF4[AT1G03970] [nucleus] (s_GBF4_nuc_p) => GBF4[AT1G03970] [nucleus] (s_GBF4_nuc_pa)
   modifier: SNRK2[AT1G10940,AT1G78290,AT4G33950,SOTUB02G032470.1.1] [cytoplasm] (s_SNRK2_cyt_pa)
   KEGG k14432
   note:-
406. rx00610: (nothing) => AREB/ABF[AT1G45249,AT1G49720,AT3G19290,AT4G34000] [cytoplasm] (s_AREBABF_cyt_p)
   modifiers: SNRK2[AT1G10940,AT1G78290,AT4G33950,SOTUB02G032470.1.1] [cytoplasm] (s_SNRK2_cyt_p), BRAHMA[AT2G46020]
   note:nonactive SNRK is doing something: This repression of ABI5 requires the SWI2/SNF2 chromatin remodelling ATPase BRAHMA68. In the absence of ABA, BRAHMA inhibits the transcription of ABI5 by promoting nucleosome occupancy at the transcription start site of the ABI5 gene. Interestingly, phosphorylation of BRAHMA by SnRK2.2, SnRK2.3 and SnRK2.6 appears to inhibit its action and, in turn, this inhibitory phosphate is removed by group A PP2C proteins
407. rx00675 (non-covalent binding): VPg [cytoplasm] (s_VPg_cyt_pa) + GER3[AT5G20630] => GER3|VPg
   note:To gain insights about the interaction between potyviral NIa and the host cell during infection, we constructed Tobacco etch virus (TEV, genus Potyvirus) infectious clones in which the VPg or the NIaPro domains of NIa were tagged with the affinity polypeptide Twin-Strep-tag and identified the host proteins targeted by the viral proteins by affinity purification followed by mass spectrometry analysis (AP-MS). note:fix-form:complex-substrate-active
408. rx00478: bZIP21[AT1G08320] [nucleus] (s_bZIP21_nuc_p) => bZIP21[AT1G08320] [nucleus] (s_bZIP21_nuc_pa)
   modifier: NPR1[AT1G64280] [nucleus] (s_NPR1_nuc_pa)
   KEGG k14431
   note:-
409. rx00479: (nothing) => PR1[AT2G14580,AT2G14610,SOTUB09G006090.1.1,SOTUB09G006100.1.1,SOTUB09G006110.1.1] [cytoplasm] (s_PR1_cyt_pa)
   modifier: bZIP21[AT1G08320] [nucleus] (s_bZIP21_nuc_pa)
   KEGG k13449
   note:-
410. rx00578: (nothing) => HSP26.5-MII[AT1G52560]
   modifier: HSFA6b[AT3G22830]
   note:Intriguingly,OE5-6showed selective up-regulation of HSP18.1-CI and HSP26.5-MII expression, in addition to APX2 (Supplemental Figs. S8, B and C, and S9). The results confirmed that ABA-mediated HSFA6b expression is required for proper stress-related gene expression under both salt and ABA treatments.
411. rx00481 (transport): CML|Ca2+ [cytoplasm] => CML|Ca2+ [nucleus]
412. rx00579: (nothing) => APX[AT1G07890,AT3G09640,AT4G09010,AT4G32320,AT4G35000,AT4G35970]
   modifier: HSFA6b[AT3G22830]
   note:In HSFA3-defective protoplasts, HSFA6b overexpression significantly activated the transcription of HSP18.1-CI and APX2 promoters (Fig. 7D; Supplemental Fig. S10B), and HSFA3 coexpression had an additive effect on their expression.
413. rx00599: Stomatal closure [cytoplasm] (s_Stomatalclosure_cyt_pr) => Stomatal closure [cytoplasm] (s_Stomatalclosure_cyt_pra)
   modifier: SNRK2[AT1G10940,AT1G78290,AT4G33950,SOTUB02G032470.1.1] [cytoplasm] (s_SNRK2_cyt_pa)
   note:drought causes stomata closure which causes CO2 deficiency as photosynthesis is using it
414. rx00600: CO2-deficiency [chloroplast] (s_CO2deficiency_chl_pr) => CO2-deficiency [chloroplast] (s_CO2deficiency_chl_pra)
   modifier: Stomatal closure [cytoplasm] (s_Stomatalclosure_cyt_pra)
   note:drought causes stomata closure which causes CO2 deficiency as photosynthesis is using it
415. rx00601: OSCA1.3[AT1G11960] [cytoplasm] (s_OSCA13_cyt_p) => OSCA1.3[AT1G11960] [cytoplasm] (s_OSCA13_cyt_pa)
   modifier: BIK1[AT2G39660] [cytoplasm] (s_BIK1_cyt_pa)
   note:The calcium-permeable channel OSCA1.3 regulates plant stomatal immunity
416. rx00612: (nothing) => CO[AT5G15840,SOTUB02G033400.1.1]
   modifier: SOC1[AT2G45660]
   note:ABF3 and ABF4 can directly induce the transcription of SUPPRESSOR OF OVEREXPRESSION OF CO 1 (SOC1), another key flowering gene
417. rx00486 (transport): LOX[AT1G17420,AT1G55020,AT1G67560,AT1G72520,AT3G22400,AT3G45140,SOTUB03G034620.1.1] [cytoplasm] (s_LOX_cyt_pa) => LOX[AT1G17420,AT1G55020,AT1G67560,AT1G72520,AT3G22400,AT3G45140,SOTUB03G034620.1.1] [chloroplast]
418. rx00604: MAPKKK8[AT4G08500] [cytoplasm] (s_MAPKKK8_cyt_p) => MAPKKK8[AT4G08500] [cytoplasm] (s_MAPKKK8_cyt_pa)
   modifier: BIK1[AT2G39660] [cytoplasm] (s_BIK1_cyt_pa)
419. rx00605: (nothing) => RD29[AT5G52300,AT5G52310,SOTUB03G014340.1.1]
   modifier: AREB/ABF[AT1G45249,AT1G49720,AT3G19290,AT4G34000] [cytoplasm] (s_AREBABF_cyt_pa)
   note:Encodes a protein that is induced in expression in response to water deprivation such as cold, high-salt, and desiccation. The response appears to be via abscisic acid. The promoter region contains two ABA-responsive elements (ABREs) that are required for the dehydration-responsive expression of rd29B as cis-acting elements. Protein is a member of a gene family with other members found plants, animals and fungi. Upregulation by P. polymyxa CR1 increases drought resistance.
420. rx00606: (nothing) => P5CS1[AT2G39800]
   modifiers: CAU1[AT4G31120], NAC055[AT3G15500] [nucleus]
   note:Control of proline accumulation under drought via a novel pathway comprising the histone methylase CAU1 and the transcription factor ANAC055
421. rx00491: BSK[AT1G01740,AT1G50990,AT1G63500,AT2G17090,AT3G09240,AT3G54030,AT4G00710,AT4G35230,AT5G01060,AT5G41260,AT5G46570,AT5G59010] [cytoplasm] (s_BSK_cyt_p) => BSK[AT1G01740,AT1G50990,AT1G63500,AT2G17090,AT3G09240,AT3G54030,AT4G00710,AT4G35230,AT5G01060,AT5G41260,AT5G46570,AT5G59010] [cytoplasm] (s_BSK_cyt_pa)
   modifier: BAK1|BRI1
   KEGG k14500
   note:-
422. rx00492: BSU1[AT1G03445] [cytoplasm] (s_BSU1_cyt_p) => BSU1[AT1G03445] [cytoplasm] (s_BSU1_cyt_pa)
   modifier: BSK[AT1G01740,AT1G50990,AT1G63500,AT2G17090,AT3G09240,AT3G54030,AT4G00710,AT4G35230,AT5G01060,AT5G41260,AT5G46570,AT5G59010] [cytoplasm] (s_BSK_cyt_pa)
   KEGG k14501
   note:-
423. rx00530 (biochemical reaction): CA-CoA => 3H3PP-CoA
   modifier: MFP[AT3G06860,AT3G15290,AT4G29010]
   note:we propose that AIM1 (AT4G29010) provides essential cinnamoyl-CoA hydratase activity for the β-oxidation pathway of BA synthesis
424. rx00493 (degradation): ASK[AT1G06390,AT1G75950,AT5G42190] => (nothing)
   modifier: BSU1[AT1G03445] [cytoplasm] (s_BSU1_cyt_pa)
   KEGG k14502
   note:-
425. rx00494: BZR2[AT1G19350] [nucleus] (s_BZR2_nuc_p) => BZR2[AT1G19350] [nucleus] (s_BZR2_nuc_pa)
   modifier: ASK[AT1G06390,AT1G75950,AT5G42190]
   KEGG k14503
   note:-

This is PSSTODO (SBML model, repository NIB-SI/skm-pss-adapters). (part 5 of 9)